mylka (ZFIN:ZDB-GENE-030131-8207)
GO-CAM causal activity model. Organism: Danio rerio.

Annotated activities:
- mylka acts causally upstream of or within blood coagulation [PMID 20002541]
- mylka acts causally upstream of or within regulation of cell motility [PMID 22705393]